Curated chemical-gene interactions, Comparative Toxicogenomics Database
Organism: Homo sapiens

The compound results in increased expression of mRNA:
- ANXA10 (PMID 38953992)
- DDIT3 (PMID 39933616)

The compound results in decreased expression of mRNA:
- HNF4A, PPARA (PMID 38953992)

Effects on cell and tissue processes:
- the compound results in increased positive regulation of reactive oxygen species biosynthetic process, in Hep G2 Cells (PMID 36075290)

Compound: perfluoropropionic acid (MeSH C033093)
